acetylornithine deacetylase
Rhea reaction RHEA:15941

Enzyme classification: EC 3.5.1.16, acetylornithine deacetylase
Equation: N(2)-acetyl-L-ornithine + H2O = L-ornithine + acetate
Left side:
- N(2)-acetyl-L-ornithine [N2-acetyl-L-ornithine zwitterion]: CHEBI:57805; formula C7H14N2O3, charge 0; SMILES CC(=O)N[C@@H](CCC[NH3+])C(=O)[O-]
- H2O [water]: CHEBI:15377; formula H2O, charge 0; SMILES O
Right side:
- L-ornithine [L-ornithinium(1+)]: CHEBI:46911; formula C5H13N2O2, charge 1; SMILES [NH3+]CCC[C@H]([NH3+])C(=O)[O-]
- acetate: CHEBI:30089; formula C2H3O2, charge -1; SMILES CC(=O)[O-]
Reaction SMILES (left to right): CC(=O)N[C@@H](CCC[NH3+])C(=O)[O-].[H]O[H]>>[NH3+]CCC[C@H]([NH3+])C(=O)[O-].CC(=O)[O-]
Status: approved, chemically balanced.
Gene Ontology function: GO:0008777 acetylornithine deacetylase activity
Cross-references: EcoCyc ACETYLORNDEACET-RXN; MetaCyc ACETYLORNDEACET-RXN; KEGG R00669

Enzymes curated in Swiss-Prot (74 proteins, 74 organisms):
- Escherichia coli (strain K12): argE, Acetylornithine deacetylase (P23908; physiological direction left-to-right; experimental; PMID:10684608, PMID:1551850)
- Xanthomonas campestris pv. campestris (strain ATCC 33913 / DSM 3586 / NCPPB 528 / LMG 568 / P 25): argE', N-acetyl-L-citrulline deacetylase (Q8P8J5; experimental; PMID:16585758)
- Aliivibrio fischeri (strain ATCC 700601 / ES114) (Vibrio fischeri): argE, Acetylornithine deacetylase (Q5E2E4; by sequence model)
- Aliivibrio fischeri (strain MJ11) (Vibrio fischeri): argE, Acetylornithine deacetylase (B5FBP7; by sequence model)
- Aliivibrio salmonicida (strain LFI1238) (Vibrio salmonicida (strain LFI1238)): argE, Acetylornithine deacetylase (B6EMN5; by sequence model)
- Arabidopsis thaliana (Mouse-ear cress): At4g17830, Acetylornithine deacetylase (Q9C5C4)
- Buchnera aphidicola subsp. Acyrthosiphon pisum (strain 5A): argE, Acetylornithine deacetylase (B8D8K5; by sequence model)
- Buchnera aphidicola subsp. Acyrthosiphon pisum (strain APS) (Acyrthosiphon pisum symbiotic bacterium): argE, Acetylornithine deacetylase (P57155; by sequence model)
- Buchnera aphidicola subsp. Acyrthosiphon pisum (strain Tuc7): argE, Acetylornithine deacetylase (B8D6V9; by sequence model)
- Buchnera aphidicola subsp. Schizaphis graminum (strain Sg): argE, Acetylornithine deacetylase (P59085; by sequence model)
- Dictyostelium discoideum (Social amoeba): argE, Acetylornithine deacetylase (P54638)
- Edwardsiella ictaluri (strain 93-146): argE, Acetylornithine deacetylase (C5BC62; by sequence model)
- Enterobacter sp. (strain 638): argE, Acetylornithine deacetylase (A4WG54; by sequence model)
- Erwinia tasmaniensis (strain DSM 17950 / CFBP 7177 / CIP 109463 / NCPPB 4357 / Et1/99): argE, Acetylornithine deacetylase (B2VGA3; by sequence model)
- Escherichia coli (strain 55989 / EAEC): argE, Acetylornithine deacetylase (B7LA57; by sequence model)
- Escherichia coli (strain ATCC 8739 / DSM 1576 / NBRC 3972 / NCIMB 8545 / WDCM 00012 / Crooks): argE, Acetylornithine deacetylase (B1IVC1; by sequence model)
- Escherichia coli (strain K12 / DH10B): argE, Acetylornithine deacetylase (B1XBC2; by sequence model)
- Escherichia coli (strain K12 / MC4100 / BW2952): argE, Acetylornithine deacetylase (C5A0C3; by sequence model)
- Escherichia coli (strain SE11): argE, Acetylornithine deacetylase (B6I5H3; by sequence model)
- Escherichia coli (strain SMS-3-5 / SECEC): argE, Acetylornithine deacetylase (B1LNR7; by sequence model)
- Escherichia coli O127:H6 (strain E2348/69 / EPEC): argE, Acetylornithine deacetylase (B7UNT3; by sequence model)
- Escherichia coli O139:H28 (strain E24377A / ETEC): argE, Acetylornithine deacetylase (A7ZUH5; by sequence model)
- Escherichia coli O157:H7: argE, Acetylornithine deacetylase (Q8X742; by sequence model)
- Escherichia coli O157:H7 (strain EC4115 / EHEC): argE, Acetylornithine deacetylase (B5Z059; by sequence model)
- Escherichia coli O17:K52:H18 (strain UMN026 / ExPEC): argE, Acetylornithine deacetylase (B7NFQ7; by sequence model)
- Escherichia coli O45:K1 (strain S88 / ExPEC): argE, Acetylornithine deacetylase (B7MI93; by sequence model)
- Escherichia coli O6:H1 (strain CFT073 / ATCC 700928 / UPEC): argE, Acetylornithine deacetylase (Q8FB97; by sequence model)
- Escherichia coli O6:K15:H31 (strain 536 / UPEC): argE, Acetylornithine deacetylase (Q0TAA3; by sequence model)
- Escherichia coli O7:K1 (strain IAI39 / ExPEC): argE, Acetylornithine deacetylase (B7NU43; by sequence model)
- Escherichia coli O8 (strain IAI1): argE, Acetylornithine deacetylase (B7M711; by sequence model)
- Escherichia coli O81 (strain ED1a): argE, Acetylornithine deacetylase (B7MR48; by sequence model)
- Escherichia coli O9:H4 (strain HS): argE, Acetylornithine deacetylase (A8A765; by sequence model)
- Escherichia fergusonii (strain ATCC 35469 / DSM 13698 / CCUG 18766 / IAM 14443 / JCM 21226 / LMG 7866 / NBRC 102419 / NCTC 12128 / CDC 0568-73): argE, Acetylornithine deacetylase (B7LUN8; by sequence model)
- Klebsiella variicola (strain 342) (Klebsiella pneumoniae): argE, Acetylornithine deacetylase (B5XZ19; by sequence model)
- Leptospira biflexa: argE, Putative acetylornithine deacetylase (P13440)
- Moritella abyssi: argE, Acetylornithine deacetylase (Q9K4Z2; by sequence model)
- Moritella profunda: argE, Acetylornithine deacetylase (Q9K4Z7; by sequence model)
- Myxococcus xanthus: argE, Acetylornithine deacetylase (O68873; by sequence model)
- Pasteurella multocida (strain Pm70): argE, Acetylornithine deacetylase (Q9CLT9; by sequence model)
- Pectobacterium atrosepticum (strain SCRI 1043 / ATCC BAA-672) (Erwinia carotovora subsp. atroseptica): argE, Acetylornithine deacetylase (Q6DAR2; by sequence model)
- Pectobacterium carotovorum subsp. carotovorum (strain PC1): argE, Acetylornithine deacetylase (C6DI82; by sequence model)
- Photorhabdus laumondii subsp. laumondii (strain DSM 15139 / CIP 105565 / TT01) (Photorhabdus luminescens subsp. laumondii): argE, Acetylornithine deacetylase (Q7MYD5; by sequence model)
- Proteus mirabilis (strain HI4320): argE, Acetylornithine deacetylase (B4F192; by sequence model)
- Salmonella agona (strain SL483): argE, Acetylornithine deacetylase (B5F0U6; by sequence model)
- Salmonella arizonae (strain ATCC BAA-731 / CDC346-86 / RSK2980): argE, Acetylornithine deacetylase (A9MI13; by sequence model)
- Salmonella choleraesuis (strain SC-B67): argE, Acetylornithine deacetylase (Q57H96; by sequence model)
- Salmonella dublin (strain CT_02021853): argE, Acetylornithine deacetylase (B5FPX2; by sequence model)
- Salmonella enteritidis PT4 (strain P125109): argE, Acetylornithine deacetylase (B5QXQ2; by sequence model)
- Salmonella gallinarum (strain 287/91 / NCTC 13346): argE, Acetylornithine deacetylase (B5RF48; by sequence model)
- Salmonella heidelberg (strain SL476): argE, Acetylornithine deacetylase (B4TCQ3; by sequence model)
- Salmonella newport (strain SL254): argE, Acetylornithine deacetylase (B4T0W8; by sequence model)
- Salmonella paratyphi A (strain AKU_12601): argE, Acetylornithine deacetylase (B5BJN1; by sequence model)
- Salmonella paratyphi A (strain ATCC 9150 / SARB42): argE, Acetylornithine deacetylase (Q5PK76; by sequence model)
- Salmonella paratyphi B (strain ATCC BAA-1250 / SPB7): argE, Acetylornithine deacetylase (A9N0G7; by sequence model)
- Salmonella schwarzengrund (strain CVM19633): argE, Acetylornithine deacetylase (B4TQH3; by sequence model)
- Salmonella typhi: argE, Acetylornithine deacetylase (Q8Z308; by sequence model)
- Salmonella typhimurium (strain LT2 / SGSC1412 / ATCC 700720): argE, Acetylornithine deacetylase (Q8ZKL9; by sequence model)
- Shigella boydii serotype 18 (strain CDC 3083-94 / BS512): argE, Acetylornithine deacetylase (B2TWF2; by sequence model)
- Shigella boydii serotype 4 (strain Sb227): argE, Acetylornithine deacetylase (Q31U31; by sequence model)
- Shigella dysenteriae serotype 1 (strain Sd197): argE, Acetylornithine deacetylase (Q32AB8; by sequence model)
- Shigella flexneri: argE, Acetylornithine deacetylase (P59600; by sequence model)
- Shigella flexneri serotype 5b (strain 8401): argE, Acetylornithine deacetylase (Q0SY37; by sequence model)
- Shigella sonnei (strain Ss046): argE, Acetylornithine deacetylase (Q3YV19; by sequence model)
- Vibrio atlanticus (strain LGP32) (Vibrio splendidus (strain Mel32)): argE, Acetylornithine deacetylase (B7VLL4; by sequence model)
- Vibrio campbellii (strain ATCC BAA-1116): argE, Acetylornithine deacetylase (A7MXC2; by sequence model)
- Vibrio cholerae serotype O1 (strain ATCC 39315 / El Tor Inaba N16961): argE, Acetylornithine deacetylase (Q9KNT5; by sequence model)
- Vibrio cholerae serotype O1 (strain ATCC 39541 / Classical Ogawa 395 / O395): argE, Acetylornithine deacetylase (A5F4Z7; by sequence model)
- Vibrio cholerae serotype O1 (strain M66-2): argE, Acetylornithine deacetylase (C3LRV6; by sequence model)
- Vibrio parahaemolyticus serotype O3:K6 (strain RIMD 2210633): argE, Acetylornithine deacetylase (P59601; by sequence model)
- Vibrio vulnificus (strain CMCP6): argE, Acetylornithine deacetylase (Q8DCN1; by sequence model)
- Vibrio vulnificus (strain YJ016): argE, Acetylornithine deacetylase (Q7MH69; by sequence model)
- Yersinia pestis: argE, Acetylornithine deacetylase (Q8ZA85; by sequence model)
- Yersinia pseudotuberculosis serotype I (strain IP32953): argE, Acetylornithine deacetylase (Q66G73; by sequence model)
- Yersinia pseudotuberculosis serotype O:1b (strain IP 31758): argE, Acetylornithine deacetylase (A7FCZ8; by sequence model)

Literature: PMID:16585758, PMID:22459917, PMID:25674394, PMID:17333302
